GRE3 (SGD:S000001146)
Organism: Saccharomyces cerevisiae S288C
Type: Gene Ontology causal activity model

Annotated activities:
- GRE3 has D-xylose reductase (NADPH) activity [direct assay: PMID 11481678]
- GRE3 has aldose reductase (NADPH) activity; input D-glucose [direct assay: PMID 11306085]
- GRE3 has aldose reductase (NADPH) activity; input glyceraldehyde [direct assay: PMID 11306085, PMID 11525399]
- GRE3 has aldose reductase (NADPH) activity; input D-xylose [direct assay: PMID 11306085]
- GRE3 has aldose reductase (NADPH) activity; input methylglyoxal [direct assay: PMID 11525399]
- GRE3 has mRNA binding [direct assay: PMID 21124907]
- GRE3 acts in cellular response to oxidative stress [genetic interaction: PMID 17919749]
- GRE3 acts in cellular response to osmotic stress [direct assay: PMID 11525399]
- GRE3 acts in D-xylose catabolic process [direct assay: PMID 12271459]
- GRE3 acts in arabinose catabolic process [mutant phenotype: PMID 12271459]
- GRE3 acts in galactose catabolic process [genetic interaction: PMID 18811659]
Other statements:
- D-xylose reductase (NADPH) activity
- GRE3 (located in cytoplasm) [high throughput direct assay: PMID 14562095]
- GRE3 (located in nucleus) [high throughput direct assay: PMID 14562095]